References for The Hepatitis C Virus P7 Viroporin Cation-selective Channel (HCV-P7) Family (TC 1.A.53)
============================================================

Atoom, A.M., N.G. Taylor, and R.S. Russell. (2014). The elusive function of the hepatitis C virus p7 protein. Virology 462-463: 377-387.
Breitinger, U., N.S. Farag, N.K.M. Ali, M. Ahmed, M.A. El-Azizi, and H.G. Breitinger. (2021). Cell viability assay as a tool to study activity and inhibition of hepatitis C p7 channels. J Gen Virol 102:.
Chen, W., J. Dev, J. Mezhyrova, L. Pan, A. Piai, and J.J. Chou. (2018). The Unusual Transmembrane Partition of the Hexameric Channel of the Hepatitis C Virus. Structure. [Epub: Ahead of Print]
Clarke, D., Griffin, S., Beales, L., Gelais, C.S., Burgess, S., Harris, M., and Rowlands, D. (2006). Evidence for the formation of a heptameric ion channel complex by the hepatitis C virus p7 protein in vitro. J. Biol. Chem. 281: 37057-37068.
Denolly, S., C. Mialon, T. Bourlet, F. Amirache, F. Penin, B. Lindenbach, B. Boson, and F.L. Cosset. (2017). The amino-terminus of the hepatitis C virus (HCV) p7 viroporin and its cleavage from glycoprotein E2-p7 precursor determine specific infectivity and secretion levels of HCV particle types. PLoS Pathog 13: e1006774.
Devi, P., T. Punga, and A. Bergqvist. (2022). Activation of the Ca/NFAT Pathway by Assembly of Hepatitis C Virus Core Protein into Nucleocapsid-like Particles. Viruses 14:.
Fischer, W.B. and H.J. Hsu. (2011). Viral channel forming proteins - modeling the target. Biochim. Biophys. Acta. 1808: 561-571.
Fischer, W.B., Y.T. Wang, C. Schindler, and C.P. Chen. (2012). Mechanism of function of viral channel proteins and implications for drug development. Int Rev Cell Mol Biol 294: 259-321.
Gan, S.W., W. Surya, A. Vararattanavech, and J. Torres. (2014). Two Different Conformations in Hepatitis C Virus p7 Protein Account for Proton Transport and Dye Release. PLoS One 9: e78494.
Ghibaudo, D., L. Cohen, F. Penin, and A. Martin. (2004). Characterization of GB virus B polyprotein processing reveals the existence of a novel 13-kDa protein with partial homology to hepatitis C virus p7 protein. J. Biol. Chem. 279: 24965-24975.
Gladue, D.P., E. Largo, L.G. Holinka, E. Ramirez-Medina, E.A. Vuono, K.A. Berggren, G.R. Risatti, J.L. Nieva, and M.V. Borca. (2018). Classical Swine Fever Virus p7 Protein Interacts with Host Protein CAMLG and Regulates Calcium Permeability at the Endoplasmic Reticulum. Viruses 10:.
Gladue, D.P., L.G. Holinka, E. Largo, I. Fernandez Sainz, C. Carrillo, V. O'Donnell, R. Baker-Branstetter, Z. Lu, X. Ambroggio, G.R. Risatti, J.L. Nieva, and M.V. Borca. (2012). Classical swine fever virus p7 protein is a viroporin involved in virulence in swine. J. Virol. 86: 6778-6791.
Guo, H.C., S.Q. Sun, D.H. Sun, Y.Q. Wei, J. Xu, M. Huang, X.T. Liu, Z.X. Liu, J.X. Luo, H. Yin, and D.X. Liu. (2013). Viroporin activity and membrane topology of classic swine fever virus p7 protein. Int J Biochem. Cell Biol. 45: 1186-1194.
Hyser, J.M. and M.K. Estes. (2015). Pathophysiological Consequences of Calcium-Conducting Viroporins. Annu Rev Virol 2: 473-496.
Khaliq, S., S. Jahan, and S. Hassan. (2011). Hepatitis C virus p7: molecular function and importance in hepatitis C virus life cycle and potential antiviral target. Liver Int 31: 606-617.
Largo, E., C. Verdiá-Báguena, V.M. Aguilella, J.L. Nieva, and A. Alcaraz. (2016). Ion channel activity of the CSFV p7 viroporin in surrogates of the ER lipid bilayer. Biochim. Biophys. Acta. 1858: 30-37.
Largo, E., D.P. Gladue, J. Torralba, V.M. Aguilella, A. Alcaraz, M.V. Borca, and J.L. Nieva. (2018). Mutation-induced changes of transmembrane pore size revealed by combined ion-channel conductance and single vesicle permeabilization analyses. Biochim. Biophys. Acta. 1860: 1015-1021. [Epub: Ahead of Print]
Lin, Z., W. Liang, K. Kang, H. Li, Z. Cao, and Y. Zhang. (2014). Classical swine fever virus and p7 protein induce secretion of IL-1β in macrophages. J Gen Virol 95: 2693-2699.
Luik, P., C. Chew, J. Aittoniemi, J. Chang, P. Wentworth, Jr, R.A. Dwek, P.C. Biggin, C. Vénien-Bryan, and N. Zitzmann. (2009). The 3-dimensional structure of a hepatitis C virus p7 ion channel by electron microscopy. Proc. Natl. Acad. Sci. USA 106: 12712-12716.
Madan, V. and R. Bartenschlager. (2015). Structural and Functional Properties of the Hepatitis C Virus p7 Viroporin. Viruses 7: 4461-4481.
Madan, V., S. Sánchez-Martínez, N. Vedovato, G. Rispoli, L. Carrasco, and J.L. Nieva. (2007). Plasma membrane-porating domain in poliovirus 2B protein. A short peptide mimics viroporin activity. J. Mol. Biol. 374: 951-964.
Mathew, S., K. Fatima, M.Q. Fatmi, G. Archunan, M. Ilyas, N. Begum, E. Azhar, G. Damanhouri, and I. Qadri. (2015). Computational Docking Study of p7 Ion Channel from HCV Genotype 3 and Genotype 4 and Its Interaction with Natural Compounds. PLoS One 10: e0126510.
Montserret, R., N. Saint, C. Vanbelle, A.G. Salvay, J.P. Simorre, C. Ebel, N. Sapay, J.G. Renisio, A. Böckmann, E. Steinmann, T. Pietschmann, J. Dubuisson, C. Chipot, and F. Penin. (2010). NMR structure and ion channel activity of the p7 protein from hepatitis C virus. J. Biol. Chem. 285: 31446-31461.
Oestringer, B.P., J.H. Bolivar, J.K. Claridge, L. Almanea, C. Chipot, F. Dehez, N. Holzmann, J.R. Schnell, and N. Zitzmann. (2019). Hepatitis C virus sequence divergence preserves p7 viroporin structural and dynamic features. Sci Rep 9: 8383.
Popescu, C.I., N. Callens, D. Trinel, P. Roingeard, D. Moradpour, V. Descamps, G. Duverlie, F. Penin, L. Héliot, Y. Rouillé, and J. Dubuisson. (2011). NS2 protein of hepatitis C virus interacts with structural and non-structural proteins towards virus assembly. PLoS Pathog 7: e1001278.
Scott, C. and S. Griffin. (2015). Viroporins: structure, function and potential as antiviral targets. J Gen Virol 96: 2000-2027.
Scull, M.A., W.M. Schneider, B.R. Flatley, R. Hayden, C. Fung, C.T. Jones, M. van de Belt, F. Penin, and C.M. Rice. (2015). The N-terminal Helical Region of the Hepatitis C Virus p7 Ion Channel Protein Is Critical for Infectious Virus Production. PLoS Pathog 11: e1005297.
Walter, S., A. Bollenbach, J. Doerrbecker, S. Pfaender, R.J. Brown, G. Vieyres, C. Scott, R. Foster, A. Kumar, N. Zitzmann, S. Griffin, F. Penin, T. Pietschmann, and E. Steinmann. (2016). Ion-channel function and cross-species determinants in viral assembly of nonprimate hepacivirus p7. J. Virol. [Epub: Ahead of Print]
Wang YT., Schilling R., Fink RH. and Fischer WB. (2014). Ion-dynamics in hepatitis C virus p7 helical transmembrane domains--a molecular dynamics simulation study. Biophys Chem. 192:33-40.
Wei, S., X. Hu, L. Du, L. Zhao, H. Xue, C. Liu, J.J. Chou, J. Zhong, Y. Tong, S. Wang, and B. OuYang. (2021). Inhibitor Development against p7 Channel in Hepatitis C Virus. Molecules 26:.
Ying, B., S. Pang, J. Yang, Y. Zhong, and J. Wang. (2018). Computational Study of HCV p7 Channel: Insight into a New Strategy for HCV Inhibitor Design. Interdiscip Sci. [Epub: Ahead of Print]
You, D.G., H.R. Lee, W.K. Kim, H.J. Kim, G.Y. Lee, and Y.D. Yoo. (2017). Hepatitis C virus p7 induces mitochondrial depolarization of isolated liver mitochondria. Mol Med Rep 16: 9533-9538.
Zhou, Q., Y. Yang, Z. Xu, K. Deng, Z. Zhang, J. Hao, N. Li, Y. Wang, Z. Wang, H. Chen, Y. Yang, F. Xiao, X. Zhang, S. Gao, and Y.P. Li. (2023). ATAD1 inhibits hepatitis C virus infection by removing the viral TA-protein NS5B from mitochondria. EMBO Rep e56614. [Epub: Ahead of Print]